The Septin (Septin) Family (TC 8.A.251)
=======================================

Transporter Classification Database family. Class 8: Accessory Factors Involved in Transport; subclass 8.A: Auxiliary transport proteins.

The Septin (Septin) Family Septins are in a highly conserved family of proteins that form palindromic hetero-oligomeric rods, which anneal into non-polar filaments. Via association with the plasma membrane, septin filaments recognize micron-scale membrane curvature, create diffusion barriers, and regulate cell morphogenic events via scaffolding other cytoskeletal polymers (i.e., filamentous actin [F-actin] and microtubules) and biochemical regulators of cell division, cell migration, and polarity establishment. Three polybasic regions (PB1, PB2, and PB3) and an amphipathic helix (AH) are each sufficient for membrane interaction in vitro, and the AH domain has been implicated in conferring membrane curvature sensing in vivo in the filamentous fungus Ashbya (Meseroll et al. 2013). An isoform of Caenorhabditis elegans septin UNC-61 is predicted to contain a TMS (Perry et al. 2025). The TMS-containing sequence of a primate TMD-septin is sufficient for localization to cellular membranes (Perry et al. 2025).